Candidate Homo sapiens genes, from OCR of the figure and alias matching: PPP4R3B, GGPS1, TEX10, SLC26A4

Caption: Names of genes in carrot, as described in , are in brackets. The name of genes used to search for signatures of selection is in bold, followed by the position number used to test the correlation between selection and pathway position. Boxes indicate main carotenoids found in carrot , .
Paper: Differential Selection on Carotenoid Biosynthesis Genes as a Function of Gene Position in the Metabolic Pathway: A Study on the Carrot and Dicots. Jérémy Clotault, et al. PLoS One. 2012;7(6):e38724. PMC3377682, F1
Pathway figure: Differential Selection on Carotenoid Biosynthesis Genes as a Function of Gene Position in the Metabolic Pathway: A Study on the Carrot and Dicots
